mandelamide amidase
KEGG ortholog K18541
Symbol: mdlY
EC: 3.5.1.86

Reactions catalysed
  (R)-Mandelamide + H2O <=> (R)-Mandelate + Ammonia (R05783)

Pathways
  Aminobenzoate degradation (map00627)
  Microbial metabolism in diverse environments (map01120)

Functional classification
  Enzymes > 3. Hydrolases > 3.5  Acting on carbon-nitrogen bonds, other than peptide bonds > 3.5.1  In linear amides > 3.5.1.86  mandelamide amidase

Cross-references
  COG: COG0154
  GO: 0050537

References
  Gopalakrishna KN et al. Mandelamide hydrolase from Pseudomonas putida: characterization of a new member of the amidase signature family. Biochemistry 43:7725-35 (2004) doi:10.1021/bi049907q
